One subsystem of iCN900, a genome-scale metabolic model of Clostridioides difficile 630: 14 reactions and 20 genes.

- H2O + Sucrose 6-phosphate → Beta-D-fructose + D-Glucose 6-phosphate in the cytosol. FFSD_2, encoded by scrB.
- H2O + Maltose 6'-phosphate ⇌ D-Glucose 6-phosphate + D-Glucose in the cytosol. Maltose 6  phosphate glucosidase (EC 3.2.1.122), encoded by CD630_13380 or CD630_08640 or CD630_30600 or bglA6. Rhea 20422, 20421; KEGG R06115, R00838; MetaNetX MNXR101336.
- D-Glucose 6-phosphate + NADP+ → 6-phospho-D-glucono-1,5-lactone + H+ + NADPH in the cytosol. Glucose 6-phosphate dehydrogenase (EC 1.1.1.363, 1.1.1.49), no gene assigned. Rhea 15842, 15843; KEGG R00835; MetaNetX MNXR99907.
- Cellobiose + H2O ⇌ 2 D-Glucose in the cytosol. Beta-glucosidase (EC 3.2.1.21, 3.2.1.74), encoded by CD630_08180. KEGG R00306, R06104; MetaNetX MNXR96241.
- Esculin + H2O ⇌ Esculetin + D-Glucose in the cytosol. ESCHL, no gene assigned.
- Diacetylchitobiose-6-phosphate + H2O → N-Acetyl-D-glucosamine 6-phosphate + N-Acetyl-D-glucosamine in the cytosol. Diacetylchitobiose-6-phosphate hydrolase, encoded by celG. MetaNetX MNXR96671.
- Cellobiose 6 phosphate C12H21O14P + H2O → D-Glucose 6-phosphate + D-Glucose + 2 H+ in the cytosol. 6PHBG_2, encoded by bglA or celF or CD630_038901 or bglA3 or CD630_038902 or bglA5 or CD630_038903 or bglA6.
- H2O + Raffinose → D-Galactose + Sucrose in the cytosol. Raffinose galactohydrolase (EC 3.2.1.22), no gene assigned. KEGG R01103, R06070; MetaNetX MNXR103419.
- H2O + Sucrose → D-Fructose + D-Glucose in the cytosol. Sucrose hydrolyzing enzyme (EC 3.2.1.26, 3.2.1.10, 2.4.1.9, 2.4.1.10, 3.2.1.48, 3.2.1.20, 2.4.1.4), encoded by scrB. KEGG R06087, R00801; MetaNetX MNXR104638.
- H2O + Alpha,alpha'-Trehalose 6-phosphate → D-Glucose 6-phosphate + D-Glucose in the cytosol. Trehalose-6-phosphate hydrolase (EC 3.2.1.93, 3.2.1.122), encoded by treA. Rhea 23009, 23010; KEGG R06113, R00837; MetaNetX MNXR104925.
- Maltose + Phosphate → Beta D Glucose 1 phosphate + D-Glucose in the cytosol. Maltose phosphorylase (EC 2.4.1.8), encoded by mapA. Rhea 21118, 21116; KEGG R06040, R01555; MetaNetX MNXR101717.
- Beta D Glucose 1 phosphate → D-Glucose 6-phosphate in the cytosol. PGMT_2, encoded by pgmB or pgmB1.
- ADPglucose + H2O → AMP + D-Glucose 1-phosphate + 2 H+ in the cytosol. ADPglucose diphosphatase (EC 3.6.1.21, 3.6.1.13, 3.6.1.9), encoded by CD630_17650. KEGG R00951; MetaNetX MNXR95478.
- ATP + D-Glucose 1-phosphate + H+ → ADPglucose + Diphosphate in the cytosol. Glucose-1-phosphate adenylyltransferase (EC 2.7.7.27), encoded by glgC. Rhea 12122, 12121; KEGG R00948; MetaNetX MNXR100243.

Genes: CD630_17650, scrB, CD630_08180, glgC, celG, bglA, celF, CD630_038901, bglA3, CD630_038902, bglA5, CD630_038903, bglA6, CD630_13380, CD630_08640, CD630_30600, pgmB, pgmB1, treA, mapA

Subsystem: Starch and sucrose metabolism